MNXR194852: reaction in the MetaNetX namespace

Reaction: LXR-alpha + T 0901317 = Enzyme-T0901317-complex
Not balanced or not checked.
Compounds:
- LXR-alpha (MNXM1137234; sabiorkM:31529)
- T 0901317 (MNXM83234; keggC:C15630), C17H12F9NO3S, charge 0, SMILES O=S(=O)(C1=CC=CC=C1)N(CC(F)(F)F)C1=CC=C(C(O)(C(F)(F)F)C(F)(F)F)C=C1
- Enzyme-T0901317-complex (MNXM1137235; sabiorkM:31530)

The same reaction in each source database:
- SABIO-RK 15407: T0901317 + LXR-alpha = Enzyme-T0901317-complex
